Pathway: dUMP biosynthesis
Organism: Mycobacterium bovis (strain ATCC BAA-935 / AF2122/97)

Class: Pyrimidine metabolism

Sub-pathway: dUMP from dCTP
Step 1 of 1: dCTP deaminase, dUMP-forming, gene dcd (BQ2027_MB0329), UniProt Q7U297, EC 3.5.4.30
  dCTP + 2 H2O = dUMP + NH4(+) + diphosphate [RHEA:19205]
  Function: Bifunctional enzyme that catalyzes both the deamination of dCTP to dUTP and the hydrolysis of dUTP to dUMP without releasing the toxic dUTP intermediate.
  Evidence for the pathway: by sequence model

Sub-pathway: dUMP from dCTP (dUTP route)
Step 2 of 2: Deoxyuridine 5'-triphosphate nucleotidohydrolase, gene dut (BQ2027_MB2716C), UniProt P0A553, EC 3.6.1.23
  dUTP + H2O = dUMP + diphosphate + H(+) [RHEA:10248]
  Cofactors: Mg(2+)
  Evidence for the pathway: by sequence model
